A KEGG ortholog group

Reactions catalysed:
p-Coumaroyl-CoA + Agmatine <=> p-Coumaroylagmatine + CoA (R01617)
Feruloyl-CoA + Agmatine <=> CoA + Feruloylagmatine (R09255)
p-Coumaroyl-CoA + Putrescine <=> CoA + p-Coumaroylputrescine (R09256)
Feruloyl-CoA + Putrescine <=> CoA + Feruloylputrescine (R09257)

Pathways:
Arginine and proline metabolism (map00330)
Biosynthesis of various plant secondary metabolites (map00999)
Metabolic pathways (map01100)
Biosynthesis of secondary metabolites (map01110)

Functional classification:
Enzymes > 2. Transferases > 2.3  Acyltransferases > 2.3.1  Transferring groups other than aminoacyl groups > 2.3.1.64  agmatine N4-coumaroyltransferase

The ortholog described above: agmatine coumaroyltransferase
KEGG ortholog K14329
Symbol: ACT
EC: 2.3.1.64, 2.3.1.-

Genes in model organisms:
Arabidopsis thaliana (thale cress): AACT1

Cross-references:
GO: 0047634

References:
Muroi A et al. Accumulation of hydroxycinnamic acid amides induced by pathogen infection and identification of agmatine coumaroyltransferase in Arabidopsis thaliana. Planta 230:517-27 (2009) doi:10.1007/s00425-009-0960-0
